Catechin (part 3 of 5)
Homo sapiens, Comparative Toxicogenomics Database, MeSH D002392

- [Catechin co-treated with Grape Seed Proanthocyanidins] results in increased expression of LINC00906 mRNA (PMID 24763279)
- [Catechin co-treated with Grape Seed Proanthocyanidins] results in decreased expression of LINC01002 mRNA (PMID 24763279)
- [Catechin co-treated with Grape Seed Proanthocyanidins] results in decreased expression of LINC01004 mRNA (PMID 24763279)
- [Catechin co-treated with Grape Seed Proanthocyanidins] results in increased expression of LINC01141 mRNA (PMID 24763279)
- [Catechin co-treated with Grape Seed Proanthocyanidins] results in increased expression of LINC01165 mRNA (PMID 24763279)
- [Catechin co-treated with Grape Seed Proanthocyanidins] results in decreased expression of LINC01312 mRNA (PMID 24763279)
- [Catechin co-treated with Grape Seed Proanthocyanidins] results in decreased expression of LINC01551 mRNA (PMID 24763279)
- [Catechin co-treated with Grape Seed Proanthocyanidins] results in increased expression of LINC01554 mRNA (PMID 24763279)
- [Catechin co-treated with Grape Seed Proanthocyanidins] results in decreased expression of LINC01587 mRNA (PMID 24763279)
- [Catechin co-treated with Grape Seed Proanthocyanidins] results in increased expression of LINC02817 mRNA (PMID 24763279)
- [Catechin co-treated with Grape Seed Proanthocyanidins] results in decreased expression of LINC03122 mRNA (PMID 24763279)
- [Catechin co-treated with Grape Seed Proanthocyanidins] results in increased expression of LOXL2 mRNA (PMID 24763279)
- [Catechin co-treated with Grape Seed Proanthocyanidins] results in increased expression of LPCAT4 mRNA (PMID 24763279)
- [Catechin co-treated with Grape Seed Proanthocyanidins] results in decreased expression of LPL mRNA (PMID 24763279)
- [Catechin co-treated with Grape Seed Proanthocyanidins] results in decreased expression of LRRC2 mRNA (PMID 24763279)
- [Catechin co-treated with Grape Seed Proanthocyanidins] results in increased expression of LRRC45 mRNA (PMID 24763279)
- [Catechin co-treated with Grape Seed Proanthocyanidins] results in decreased expression of LRRIQ1 mRNA (PMID 24763279)
- [Catechin co-treated with Grape Seed Proanthocyanidins] results in decreased expression of LRWD1 mRNA (PMID 24763279)
- [Catechin co-treated with Grape Seed Proanthocyanidins] results in increased expression of LSM6 mRNA (PMID 24763279)
- [Catechin co-treated with Grape Seed Proanthocyanidins] results in increased expression of LYRM9 mRNA (PMID 24763279)
- [Catechin co-treated with Grape Seed Proanthocyanidins] results in increased expression of MAB21L4 mRNA (PMID 24763279)
- [Catechin co-treated with Grape Seed Proanthocyanidins] results in decreased expression of MAGEB1 mRNA (PMID 24763279)
- [Catechin co-treated with Grape Seed Proanthocyanidins] results in increased expression of MAGEC3 mRNA (PMID 24763279)
- [Catechin co-treated with Grape Seed Proanthocyanidins] results in increased expression of MAGEL2 mRNA (PMID 24763279)
- [Catechin co-treated with Grape Seed Proanthocyanidins] results in decreased expression of MAN1B1 mRNA (PMID 24763279)
- [Catechin co-treated with Grape Seed Proanthocyanidins] results in decreased expression of MAN2C1 mRNA (PMID 24763279)
- Catechin inhibits the reaction [[4-(N-methyl-N-nitrosamino)-1-(3-pyridyl)-1-butanone co-treated with Benzo(a)pyrene] results in increased phosphorylation of MAP2K1 protein] (PMID 21882252)
- Catechin inhibits the reaction [[4-(N-methyl-N-nitrosamino)-1-(3-pyridyl)-1-butanone co-treated with Benzo(a)pyrene] results in increased phosphorylation of MAP2K2 protein] (PMID 21882252)
- [Catechin co-treated with Grape Seed Proanthocyanidins] results in increased expression of MAP3K20 mRNA (PMID 24763279)
- [Catechin co-treated with Grape Seed Proanthocyanidins] results in increased expression of MAP3K21 mRNA (PMID 24763279)
- [Catechin co-treated with Grape Seed Proanthocyanidins] results in decreased expression of MAP7D1 mRNA (PMID 24763279)
- Catechin inhibits the reaction [[4-(N-methyl-N-nitrosamino)-1-(3-pyridyl)-1-butanone co-treated with Benzo(a)pyrene] results in increased phosphorylation of MAPK1 protein] (PMID 21882252)
- Catechin inhibits the reaction [Glucose results in increased phosphorylation of MAPK1 protein] (PMID 19557821)
- Catechin inhibits the reaction [[4-(N-methyl-N-nitrosamino)-1-(3-pyridyl)-1-butanone co-treated with Benzo(a)pyrene] results in increased phosphorylation of MAPK3 protein] (PMID 21882252)
- Catechin inhibits the reaction [Glucose results in increased phosphorylation of MAPK3 protein] (PMID 19557821)
- [Catechin co-treated with Grape Seed Proanthocyanidins] results in increased expression of MARCHF3 mRNA (PMID 24763279)
- [Catechin co-treated with Grape Seed Proanthocyanidins] results in increased expression of MBD2 mRNA (PMID 24763279)
- [Catechin co-treated with Grape Seed Proanthocyanidins] results in increased expression of MBIP mRNA (PMID 24763279)
- [Catechin co-treated with Grape Seed Proanthocyanidins] results in decreased expression of MCF2 mRNA (PMID 24763279)
- [Catechin co-treated with Grape Seed Proanthocyanidins] results in increased expression of MCF2L2 mRNA (PMID 24763279)
- [Catechin co-treated with Grape Seed Proanthocyanidins] results in increased expression of MCFD2 mRNA (PMID 24763279)
- [Catechin co-treated with Grape Seed Proanthocyanidins] results in decreased expression of MCRIP2 mRNA (PMID 24763279)
- [Catechin co-treated with Grape Seed Proanthocyanidins] results in decreased expression of MCTS1 mRNA (PMID 24763279)
- [Catechin co-treated with Grape Seed Proanthocyanidins] results in decreased expression of ME3 mRNA (PMID 24763279)
- [Catechin co-treated with Grape Seed Proanthocyanidins] results in increased expression of MED14 mRNA (PMID 24763279)
- [Catechin co-treated with Grape Seed Proanthocyanidins] results in increased expression of MEF2B mRNA (PMID 24763279)
- [Catechin co-treated with Grape Seed Proanthocyanidins] results in increased expression of MESP2 mRNA (PMID 24763279)
- [Catechin co-treated with Grape Seed Proanthocyanidins] results in decreased expression of MIA2 mRNA (PMID 24763279)
- [Catechin co-treated with Grape Seed Proanthocyanidins] results in decreased expression of MICA mRNA (PMID 24763279)
- [Catechin co-treated with Grape Seed Proanthocyanidins] results in increased expression of MICAL3 mRNA (PMID 24763279)
- [Catechin co-treated with Grape Seed Proanthocyanidins] results in increased expression of MILIP mRNA (PMID 24763279)
- [Catechin co-treated with Grape Seed Proanthocyanidins] results in decreased expression of MIR99AHG mRNA (PMID 24763279)
- [Catechin co-treated with Grape Seed Proanthocyanidins] results in decreased expression of MLC1 mRNA (PMID 24763279)
- [Catechin co-treated with Grape Seed Proanthocyanidins] results in decreased expression of MLXIP mRNA (PMID 24763279)
- [Catechin co-treated with Grape Seed Proanthocyanidins] results in increased expression of MMD2 mRNA (PMID 24763279)
- [Catechin co-treated with Grape Seed Proanthocyanidins] results in increased expression of MOCOS mRNA (PMID 24763279)
- [Catechin co-treated with Grape Seed Proanthocyanidins] results in increased expression of MORC2 mRNA (PMID 24763279)
- [Catechin co-treated with Grape Seed Proanthocyanidins] results in increased expression of MORF4L2 mRNA (PMID 24763279)
- [Catechin co-treated with Grape Seed Proanthocyanidins] results in increased expression of MORN1 mRNA (PMID 24763279)
- [Catechin co-treated with Grape Seed Proanthocyanidins] results in increased expression of MPC1 mRNA (PMID 24763279)
- Catechin analog inhibits the reaction [Tetradecanoylphorbol Acetate results in increased expression of MPO protein] (PMID 26187476)
- [epigallocatechin gallate co-treated with gallocatechol co-treated with epicatechin gallate co-treated with Catechin analog] inhibits the reaction [Tetradecanoylphorbol Acetate results in increased expression of MPO protein] (PMID 26187476)
- [Catechin co-treated with Grape Seed Proanthocyanidins] results in increased expression of MPP2 mRNA (PMID 24763279)
- [Catechin co-treated with Grape Seed Proanthocyanidins] results in decreased expression of MPV17 mRNA (PMID 24763279)
- [Catechin co-treated with Grape Seed Proanthocyanidins] results in increased expression of MRGPRX2 mRNA (PMID 24763279)
- [Catechin co-treated with Grape Seed Proanthocyanidins] results in increased expression of MRPL11 mRNA (PMID 24763279)
- [Catechin co-treated with Grape Seed Proanthocyanidins] results in decreased expression of MRPL16 mRNA (PMID 24763279)
- [Catechin co-treated with Grape Seed Proanthocyanidins] results in decreased expression of MRPL20 mRNA (PMID 24763279)
- [Catechin co-treated with Grape Seed Proanthocyanidins] results in decreased expression of MRPL4 mRNA (PMID 24763279)
- Catechin inhibits the reaction [[4-(N-methyl-N-nitrosamino)-1-(3-pyridyl)-1-butanone co-treated with Benzo(a)pyrene] results in increased expression of MRPL41 mRNA] (PMID 21882252)
- [Catechin co-treated with Grape Seed Proanthocyanidins] results in decreased expression of MRPS18C mRNA (PMID 24763279)
- [Catechin co-treated with Grape Seed Proanthocyanidins] results in increased expression of MRTFA mRNA (PMID 24763279)
- [Catechin co-treated with Grape Seed Proanthocyanidins] results in decreased expression of MS4A4A mRNA (PMID 24763279)
- [Catechin co-treated with Grape Seed Proanthocyanidins] results in decreased expression of MSMO1 mRNA (PMID 24763279)
- Catechin inhibits the reaction [[4-(N-methyl-N-nitrosamino)-1-(3-pyridyl)-1-butanone co-treated with Benzo(a)pyrene] results in increased expression of MT1E mRNA] (PMID 21882252)
- [Catechin co-treated with Grape Seed Proanthocyanidins] results in increased expression of MT3 mRNA (PMID 24763279)
- [Catechin co-treated with Grape Seed Proanthocyanidins] results in decreased expression of MTMR11 mRNA (PMID 24763279)
- [Catechin co-treated with Grape Seed Proanthocyanidins] results in decreased expression of MUCL3 mRNA (PMID 24763279)
- [Catechin co-treated with Grape Seed Proanthocyanidins] results in increased expression of MUL1 mRNA (PMID 24763279)
- [Catechin co-treated with Grape Seed Proanthocyanidins] results in decreased expression of MYDGF mRNA (PMID 24763279)
- [Catechin co-treated with Grape Seed Proanthocyanidins] results in increased expression of MYL10 mRNA (PMID 24763279)
- [Catechin co-treated with Grape Seed Proanthocyanidins] results in increased expression of MYO1A mRNA (PMID 24763279)
- [Catechin co-treated with Grape Seed Proanthocyanidins] results in decreased expression of MYO5B mRNA (PMID 24763279)
- [Catechin co-treated with Grape Seed Proanthocyanidins] results in increased expression of MYO5C mRNA (PMID 24763279)
- [Catechin co-treated with Grape Seed Proanthocyanidins] results in increased expression of MYOD1 mRNA (PMID 24763279)
- [Catechin co-treated with Grape Seed Proanthocyanidins] results in decreased expression of NAGA mRNA (PMID 24763279)
- [Catechin co-treated with Grape Seed Proanthocyanidins] results in decreased expression of NAGLU mRNA (PMID 24763279)
- [Catechin co-treated with Grape Seed Proanthocyanidins] results in decreased expression of NANOG mRNA (PMID 24763279)
- [Catechin co-treated with Grape Seed Proanthocyanidins] results in increased expression of NAT8L mRNA (PMID 24763279)
- Catechin inhibits the reaction [S100B protein results in increased expression of NCF1 protein] (PMID 17103373)
- [Oxygen deficiency co-treated with Catechin] results in increased expression of NCF1 mRNA (PMID 35883890)
- [Oxygen deficiency co-treated with Catechin] results in decreased expression of NCF2 mRNA (PMID 35883890)
- [Catechin co-treated with Grape Seed Proanthocyanidins] results in increased expression of NCR1 mRNA (PMID 24763279)
- [Catechin co-treated with Grape Seed Proanthocyanidins] results in decreased expression of NCR3 mRNA (PMID 24763279)
- [Catechin co-treated with Grape Seed Proanthocyanidins] results in increased expression of NDOR1 mRNA (PMID 24763279)
- [Catechin co-treated with Grape Seed Proanthocyanidins] results in increased expression of NDUFB6 mRNA (PMID 24763279)
- [Catechin co-treated with Grape Seed Proanthocyanidins] results in decreased expression of NECAB1 mRNA (PMID 24763279)
- [Catechin co-treated with Grape Seed Proanthocyanidins] results in decreased expression of NECAP2 mRNA (PMID 24763279)
- [Catechin co-treated with Grape Seed Proanthocyanidins] results in increased expression of NEURL1 mRNA (PMID 24763279)
- [Catechin co-treated with Grape Seed Proanthocyanidins] results in increased expression of NFKBIA mRNA (PMID 24763279)
- Catechin inhibits the reaction [Glucose results in increased degradation of and results in decreased expression of NFKBIA protein] (PMID 19557821)
- [Catechin co-treated with Grape Seed Proanthocyanidins] results in decreased expression of NIT2 mRNA (PMID 24763279)
- [Catechin co-treated with Grape Seed Proanthocyanidins] results in decreased expression of NLGN1 mRNA (PMID 24763279)
- [Catechin co-treated with Grape Seed Proanthocyanidins] results in decreased expression of NME2 mRNA (PMID 24763279)
- [Catechin co-treated with Grape Seed Proanthocyanidins] results in decreased expression of NME3 mRNA (PMID 24763279)
- [Catechin co-treated with Grape Seed Proanthocyanidins] results in decreased expression of NMNAT1 mRNA (PMID 24763279)
- [Catechin co-treated with Grape Seed Proanthocyanidins] results in decreased expression of NNMT mRNA (PMID 24763279)
- [Catechin co-treated with Grape Seed Proanthocyanidins] results in decreased expression of NOL10 mRNA (PMID 24763279)
- Catechin analog inhibits the reaction [Tetradecanoylphorbol Acetate results in increased expression of NOS2 protein] (PMID 26187476)
- [epigallocatechin gallate co-treated with gallocatechol co-treated with epicatechin gallate co-treated with Catechin analog] inhibits the reaction [Tetradecanoylphorbol Acetate results in increased expression of NOS2 protein] (PMID 26187476)
- [Oxygen deficiency co-treated with Catechin] results in increased expression of NOX5 mRNA (PMID 35883890)
- [Catechin co-treated with Grape Seed Proanthocyanidins] results in increased expression of NPB mRNA (PMID 24763279)
- [Catechin co-treated with Grape Seed Proanthocyanidins] results in increased expression of NRDE2 mRNA (PMID 24763279)
- [Catechin co-treated with Grape Seed Proanthocyanidins] results in increased expression of NSMAF mRNA (PMID 24763279)
- [Catechin co-treated with Grape Seed Proanthocyanidins] results in decreased expression of NT5C mRNA (PMID 24763279)
- [Catechin co-treated with Grape Seed Proanthocyanidins] results in decreased expression of NT5C1B mRNA (PMID 24763279)
- [Catechin co-treated with Grape Seed Proanthocyanidins] results in decreased expression of NUMA1 mRNA (PMID 24763279)
- [Catechin co-treated with Grape Seed Proanthocyanidins] results in decreased expression of NUP210 mRNA (PMID 24763279)
- [Catechin co-treated with Grape Seed Proanthocyanidins] results in decreased expression of NUTM2A-AS1 mRNA (PMID 24763279)
- [Catechin co-treated with Grape Seed Proanthocyanidins] results in increased expression of NXF5 mRNA (PMID 24763279)
- [Catechin co-treated with Grape Seed Proanthocyanidins] results in decreased expression of NXPE1 mRNA (PMID 24763279)
- [Catechin co-treated with Grape Seed Proanthocyanidins] results in decreased expression of NXPH1 mRNA (PMID 24763279)
- [Catechin co-treated with Grape Seed Proanthocyanidins] results in decreased expression of OBP2A mRNA (PMID 24763279)
- [Catechin co-treated with Grape Seed Proanthocyanidins] results in increased expression of ODF4 mRNA (PMID 24763279)
- [Catechin co-treated with Grape Seed Proanthocyanidins] results in decreased expression of OLIG1 mRNA (PMID 24763279)
- [Catechin co-treated with Grape Seed Proanthocyanidins] results in decreased expression of OR1M1 mRNA (PMID 24763279)
- [Catechin co-treated with Grape Seed Proanthocyanidins] results in decreased expression of OR2C1 mRNA (PMID 24763279)
- [Catechin co-treated with Grape Seed Proanthocyanidins] results in increased expression of OR2H1 mRNA (PMID 24763279)
- [Catechin co-treated with Grape Seed Proanthocyanidins] results in increased expression of OR3A3 mRNA (PMID 24763279)
- [Catechin co-treated with Grape Seed Proanthocyanidins] results in decreased expression of OR4C46 mRNA (PMID 24763279)
- [Catechin co-treated with Grape Seed Proanthocyanidins] results in decreased expression of OR4Q3 mRNA (PMID 24763279)
- [Catechin co-treated with Grape Seed Proanthocyanidins] results in decreased expression of OR51A2 mRNA (PMID 24763279)
- [Catechin co-treated with Grape Seed Proanthocyanidins] results in increased expression of OR51G1 mRNA (PMID 24763279)
- [Catechin co-treated with Grape Seed Proanthocyanidins] results in decreased expression of OR51I2 mRNA (PMID 24763279)
- [Catechin co-treated with Grape Seed Proanthocyanidins] results in decreased expression of OR51Q1 mRNA (PMID 24763279)
- [Catechin co-treated with Grape Seed Proanthocyanidins] results in increased expression of OR6T1 mRNA (PMID 24763279)
- [Catechin co-treated with Grape Seed Proanthocyanidins] results in decreased expression of OR8K1 mRNA (PMID 24763279)
- [Catechin co-treated with Grape Seed Proanthocyanidins] results in increased expression of OSBPL11 mRNA (PMID 24763279)
- [Catechin co-treated with Grape Seed Proanthocyanidins] results in increased expression of OSGIN2 mRNA (PMID 24763279)
- [Catechin co-treated with Grape Seed Proanthocyanidins] results in increased expression of OTUD1 mRNA (PMID 24763279)
- [Catechin co-treated with Grape Seed Proanthocyanidins] results in decreased expression of OTUD5 mRNA (PMID 24763279)
- [Catechin co-treated with Grape Seed Proanthocyanidins] results in increased expression of OXR1 mRNA (PMID 24763279)
- [Catechin co-treated with Grape Seed Proanthocyanidins] results in decreased expression of P4HB mRNA (PMID 24763279)
- [Catechin co-treated with Grape Seed Proanthocyanidins] results in decreased expression of PABPC1P2 mRNA (PMID 24763279)
- [Catechin co-treated with Grape Seed Proanthocyanidins] results in decreased expression of PABPC3 mRNA (PMID 24763279)
- [Catechin co-treated with Grape Seed Proanthocyanidins] results in decreased expression of PATL2 mRNA (PMID 24763279)
- [Catechin co-treated with Grape Seed Proanthocyanidins] results in decreased expression of PBDC1 mRNA (PMID 24763279)
- [Catechin co-treated with Grape Seed Proanthocyanidins] results in decreased expression of PCDH11X mRNA (PMID 24763279)
- [Catechin co-treated with Grape Seed Proanthocyanidins] results in increased expression of PCDHGC4 mRNA (PMID 24763279)
- Catechin inhibits the reaction [Glucose results in increased expression of PCK2 protein] (PMID 24262486)
- [Catechin co-treated with Grape Seed Proanthocyanidins] results in increased expression of PCNX1 mRNA (PMID 24763279)
- [Catechin co-treated with Grape Seed Proanthocyanidins] results in increased expression of PCSK7 mRNA (PMID 24763279)
- [Catechin co-treated with Grape Seed Proanthocyanidins] results in increased expression of PDC mRNA (PMID 24763279)
- [Catechin co-treated with Grape Seed Proanthocyanidins] results in decreased expression of PDE11A mRNA (PMID 24763279)
- [Catechin co-treated with Grape Seed Proanthocyanidins] results in decreased expression of PDGFRL mRNA (PMID 24763279)
- [Catechin co-treated with Grape Seed Proanthocyanidins] results in increased expression of PDHA1 mRNA (PMID 24763279)
- [Catechin co-treated with Grape Seed Proanthocyanidins] results in decreased expression of PDIA5 mRNA (PMID 24763279)
- [Catechin co-treated with Grape Seed Proanthocyanidins] results in increased expression of PDK3 mRNA (PMID 24763279)
- [Catechin co-treated with Grape Seed Proanthocyanidins] results in decreased expression of PDLIM5 mRNA (PMID 24763279)
- [Catechin co-treated with Grape Seed Proanthocyanidins] results in decreased expression of PDZD9 mRNA (PMID 24763279)
- Catechin inhibits the reaction [S100B protein results in increased expression of PECAM1 mRNA] (PMID 17103373)
- Catechin inhibits the reaction [[4-(N-methyl-N-nitrosamino)-1-(3-pyridyl)-1-butanone co-treated with Benzo(a)pyrene] results in increased expression of PER1 mRNA] (PMID 21882252)
- [Catechin co-treated with Grape Seed Proanthocyanidins] results in increased expression of PEX14 mRNA (PMID 24763279)
- [Catechin co-treated with Grape Seed Proanthocyanidins] results in increased expression of PGA3 mRNA (PMID 24763279)
- [Catechin co-treated with Grape Seed Proanthocyanidins] results in decreased expression of PGGHG mRNA (PMID 24763279)
- [Catechin co-treated with Grape Seed Proanthocyanidins] results in increased expression of PHB1 mRNA (PMID 24763279)
- [Catechin co-treated with Grape Seed Proanthocyanidins] results in decreased expression of PHF19 mRNA (PMID 24763279)
- [Catechin co-treated with Grape Seed Proanthocyanidins] results in decreased expression of PHTF2 mRNA (PMID 24763279)
- [Catechin co-treated with Grape Seed Proanthocyanidins] results in decreased expression of PHYHIP mRNA (PMID 24763279)
- [Catechin co-treated with Grape Seed Proanthocyanidins] results in decreased expression of PI4KA mRNA (PMID 24763279)
- [Catechin co-treated with Grape Seed Proanthocyanidins] results in decreased expression of PI4KB mRNA (PMID 24763279)
- [Catechin co-treated with Grape Seed Proanthocyanidins] results in decreased expression of PIDD1 mRNA (PMID 24763279)
- [Catechin co-treated with Grape Seed Proanthocyanidins] results in decreased expression of PIEZO1 mRNA (PMID 24763279)
- [Catechin co-treated with Grape Seed Proanthocyanidins] results in increased expression of PIGS mRNA (PMID 24763279)
- [Catechin co-treated with Grape Seed Proanthocyanidins] results in decreased expression of PIH1D1 mRNA (PMID 24763279)
- [Catechin co-treated with Grape Seed Proanthocyanidins] results in decreased expression of PILRB mRNA (PMID 24763279)
- [Catechin co-treated with Grape Seed Proanthocyanidins] results in increased expression of PKD2L1 mRNA (PMID 24763279)
- [Catechin co-treated with Grape Seed Proanthocyanidins] results in decreased expression of PLA2G10 mRNA (PMID 24763279)
- [Catechin co-treated with Grape Seed Proanthocyanidins] results in increased expression of PLA2G2A mRNA (PMID 24763279)
- [Catechin co-treated with Grape Seed Proanthocyanidins] results in decreased expression of PLAA mRNA (PMID 24763279)
- [Catechin co-treated with Grape Seed Proanthocyanidins] results in decreased expression of PLAAT3 mRNA (PMID 24763279)
- [Catechin co-treated with Grape Seed Proanthocyanidins] results in increased expression of PLAAT5 mRNA (PMID 24763279)
- Dactinomycin inhibits the reaction [Catechin results in increased expression of PLAT mRNA] (PMID 11236827)
- Dactinomycin inhibits the reaction [Catechin results in increased expression of PLAU mRNA] (PMID 11236827)
- [Catechin co-treated with Grape Seed Proanthocyanidins] results in increased expression of PLAUR mRNA (PMID 24763279)
- [Catechin co-treated with Grape Seed Proanthocyanidins] results in increased expression of PLCB4 mRNA (PMID 24763279)
- [Catechin co-treated with Grape Seed Proanthocyanidins] results in decreased expression of PLCH1 mRNA (PMID 24763279)
- [Catechin co-treated with Grape Seed Proanthocyanidins] results in decreased expression of PLCL2 mRNA (PMID 24763279)
- [Catechin co-treated with Grape Seed Proanthocyanidins] results in decreased expression of PLEC mRNA (PMID 24763279)
- [Catechin co-treated with Grape Seed Proanthocyanidins] results in decreased expression of PLEKHG2 mRNA (PMID 24763279)
- [Catechin co-treated with Grape Seed Proanthocyanidins] results in increased expression of PLSCR5 mRNA (PMID 24763279)
- [Catechin co-treated with Grape Seed Proanthocyanidins] results in decreased expression of PMS2P2 mRNA (PMID 24763279)
- [Catechin co-treated with Grape Seed Proanthocyanidins] results in decreased expression of POGK mRNA (PMID 24763279)
- [Catechin co-treated with Grape Seed Proanthocyanidins] results in increased expression of POLE2 mRNA (PMID 24763279)
- [Catechin co-treated with Grape Seed Proanthocyanidins] results in decreased expression of POLR1HASP mRNA (PMID 24763279)
- [Catechin co-treated with Grape Seed Proanthocyanidins] results in increased expression of POLR2G mRNA (PMID 24763279)
- [Catechin co-treated with Grape Seed Proanthocyanidins] results in increased expression of POLR2M mRNA (PMID 24763279)
